Decrease, GLI1/2 target gene expression leads to orofacial clefting
Adverse outcome pathway 491, AOP-Wiki. Short name: Decrease, GLI1/2 target gene expression leads to OFC
OECD status: Under Development

Abstract:
This Adverse Outcome Pathway (AOP) describes the linkage between antagonism of the Smoothened (SMO) receptor and orofacial clefts (OFCs) (AOP 460 in the Collaborative Adverse Outcome Pathway Wiki). Sonic Hedgehog (SHH) is a major signaling pathway of intercellular signaling during embryogenesis including the morphogenesis of the face. The SHH pathway is sensitive to chemical induced disruption at multiple points including through disruption to GLI1/2 target gene expression. Activation of the SHH pathway causes a signaling cascade that culminates with the transcription of GLI transcription factors and can occur in an autocrine, paracrine, or juxtracrine manner. When GLI1/2 target gene expression is disrupted during critical windows of development, this signaling cascade is disrupted resulting in reduced outgrowth of the facial prominences and the formation of an OFC. While most of the adjacent events lack studies showing dose or time response for the relationships, there is a high biological plausibility of the proposed AOP. We performed literature searches using Pubmed with Medical Subject Headings (MeSH) terms associated with the key events (KE) of interest. Sources were initially screened for relevance through review of the title and abstract. Those selected were reviewed to determine what if any data existed to support or refute the key event relationship (KER). While this AOP is specific to mouse (mus musculus) during embryonic development, SHH and the development of the face is largely conserved between mouse and human making this AOP able to be extrapolated to risk assessment for human exposures. It is hoped that further studies will be performed to increase the weight of evidence (WoE) for this pathway. This AOP is intended to serve as a tool for risk assessment for drug and chemical exposures during embryonic development when disruption to SHH through a decrease in GLI1/2 target gene expression occurs.

Events in order:
1. Molecular initiating event: Decrease, GLI1/2 target gene expression [cellular level]
2. Key event: Decrease, Sonic Hedgehog second messenger production [cellular level]
3. Key event: Decrease, Cell proliferation [cellular level]
4. Key event: Apoptosis [cellular level]
5. Key event: Decrease, facial prominence outgrowth [tissue level]
6. Adverse outcome: Increase, Orofacial clefting [individual level]

Causal links:
- Decrease, GLI1/2 target gene expression -> Decrease, Sonic Hedgehog second messenger production (adjacent, evidence low, quantitative understanding low)
- Decrease, Sonic Hedgehog second messenger production -> Decrease, Cell proliferation (adjacent, evidence low, quantitative understanding low)
- Decrease, Sonic Hedgehog second messenger production -> Apoptosis (adjacent, evidence low, quantitative understanding low)
- Decrease, Cell proliferation -> Decrease, facial prominence outgrowth (adjacent, evidence low, quantitative understanding low)
- Apoptosis -> Decrease, facial prominence outgrowth (adjacent, evidence low, quantitative understanding low)
- Decrease, facial prominence outgrowth -> Increase, Orofacial clefting (adjacent, evidence moderate, quantitative understanding low)

Prototypical stressors: GANT 58; GANT61 (CAS 500579-04-4)

Taxa (evidence): mouse
Life stages: Embryo (high)
Sex: Unspecific

Background:
Orofacial clefts (OFCs), encompassing cleft lip with or without palate (CL/P), and cleft palate only (CPO) represent the second most common birth defect in humans with a prevalence of 1-2/1,000 births (Lidral, Moreno et al. 2008). The etiology of OFCs is complex with approximately 50% of CPO and 70% of CL/P considered non-syndromic (2011). SHH signaling is required for normal facial development and plays a critical role in the growth of the facial processes that form the upper palate and lip (Bush and Jiang 2012, Kurosaka 2015). The epithelial derived SHH drives orofacial development through an induced gradient in the underlying mesenchyme (Lan and Jiang 2009, Kurosaka 2015). This gradient of SHH induces cellular proliferation and outgrowth of the mesenchyme (Lan and Jiang 2009). The SHH pathway is sensitive to chemical disruption and can be disrupted at multiple places along the signaling cascade during critical windows for exposure and has been shown to cause OFCs (Lipinski and Bushman 2010, Heyne, Melberg et al. 2015). The targets of this disruption include ligand modification, ligand secretion, downstream sensing, and signal transduction (Jeong and McMahon 2002, Lauth, Bergström et al. 2007, Petrova, Rios-Esteves et al. 2013). Chemical modulators of the SHH pathway through antagonism of SMO have been identified including the natural alkaloid cyclopamine, both natural and synthetic pharmaceuticals, and a pesticide synergist (PBO) (Lipinski, Dengler et al. 2007, Lipinski, Song et al. 2010, Wang, Lu et al. 2012, Everson, Sun et al. 2019, Rivera-González, Beames et al. 2021).

Development strategy:
This AOP was developed as part of a larger network of AOPs linking disruption of SHH signaling with OFCs (OECD Advisory Group on Emerging Science in Chemicals Assessment (ESCA) workplan project 1.101.). Orofacial clefts (OFCs) are one of the most common human birth defects and occur in approximately 1-2/1,000 live births (Lidral, Moreno et al. 2008). Early orofacial development involves epithelial ectoderm derived SHH ligand driving tissue outgrowth through an induced gradient of SHH dependent transcription in the underlying mesenchyme, which is thought to drive mesenchymal proliferation (Lan and Jiang 2009, Kurosaka 2015). The SHH pathway is sensitive to chemical disruption at multiple molecular targets along the signaling cascade, with exposure during critical windows in development leading to OFCs (Lipinski and Bushman 2010, Heyne, Melberg et al. 2015). The molecular targets of this disruption include SHH ligand modification with cholesterol and palmitoylate, ligand secretion, mesenchymal reception, and signal transduction (Jeong and McMahon 2002, Lauth, Bergström et al. 2007, Petrova, Rios-Esteves et al. 2013). This AOP focuses on the disruption to SHH signaling through a decrease in GLI1/2 target gene expression. To select the key events for the AOP, we used existing knowledge of the pathway along with reviews of the SHH pathway to assemble a path that was physiologically plausible. Care was taken to select events that would be of direct regulatory relevance (i.e. a method to quantify exists). To identify sources and data for each Key Event Relationship (KER), Pubmed was used. Initially results were screened for relevance off title/abstract and any of suspected relevance were reviewed in full to determine their applicability for the KER. Each KER includes a table of relevant search information (date, search terms, citations, etc). It is the hope of the authors that this AOP is used as a tool for risk assessment for drug and chemical exposures during embryonic development when disruption to SHH through decreased GLI1/2 gene expression occurs.
Table 1: Literature Search AOP 491

Regulatory relevance (Increase, Orofacial clefting):
OFC is one of the most common birth defects occurring in approximately 1 in 700 live births. The etiology of OFC is poorly understood and is believed to be a combination of genetic and environmental factors. Understanding the genetic and environmental factors that can lead to OFC is the first step in preventing this birth defect.

Overall assessment:
Overall Assessment
Annex 1 Table, Assessment of the relative level of confidence in the overall AOP based on rank ordered weight of evidence elements is attached in PDF format.

Domain of applicability:
weight of evidence elements is attached in PDF format.
Domain(s) of Applicability
Chemical: This AOP applies to compounds that decrease GLI1/2 gene expression. Examples include GANT 58 and GANT 61.
Sex: This AOP is unspecific to sex.
Life Stages: The relevant life stage for this AOP is embryonic development. More specifically, the development of the craniofacial region which occurs between GD 10.0 and GD 14.0 in the mouse and week 4-12 in human.
Taxonomic: At present, the assumed taxonomic applicability domain of this AOP is mouse (mus musculus). Most of the toxicological data that this AOP is based on has used mice as their model. Mice are a good analog of human craniofacial development and undergo similar signaling by SHH.

Essentiality of the key events:
Essentiality of the Key Events
To date, few studies have addressed the essentiality of the proposed sequence of key events. Evidence linking SHH disruption through a decrease in proliferation exists. The hypothesized sequence of events has a high temporal concordance for canonical SHH signaling pathway and orofacial development.
- Studies have shown that SHH signaling is required for normal facial development and plays a critical role in the growth of the facial processes that form the upper palate and lip (Bush and Jiang 2012, Kurosaka 2015).
- The epithelial derived SHH drives orofacial development through an induced gradient in the underlying mesenchyme (Lan and Jiang 2009, Kurosaka 2015). This gradient of SHH induces cellular proliferation and outgrowth of the mesenchyme (Lan and Jiang 2009).
- OFCs caused by disruption to SHH are believed to be due to a reduction in epithelial induced proliferation and the subsequent decrease in tissue outgrowth and the failure of the facial processes to meet and fuse (Lipinski, Song et al. 2010, Heyne, Melberg et al. 2015).

Weight of evidence:
Evidence Assessment
- KER ID-Title-[Adjacency], [Evidence], [Quantitative Understanding]
- KER 2731-Decrease, GLI1/2 target gene expression leads to Decrease, SHH second messenger production-[Adjacent], [Low], [Low]-Coordinated signaling is paramount for proper embryonic development and the GLI signaling cascade drives feedback/forward loops with FGF and BMP signaling pathways. Support was found for SHH having a feedforward loop with FGF10 and BMP4 however further investigation into the interaction of these pathways and their crosstalk is required.
- KER 2732-Decrease, SHH second messenger production leads to Decrease, Cell proliferation-[Adjacent], [Low], [Low]- SHH is a known mitogen and drives proliferation through its’ secondary messengers. SHH was found to induce proliferation and FGF10 in vivo. In FGF10 deficient models SHH was found to be reduced.
- KER 2724-Decrease, Cell proliferation leads to Decrease, outgrowth-[Adjacent], [Low], [Low]-SHH is a known mitogen that helps to drive the proper development of the face which includes the outgrowth of the facial prominences. To date, few studies have measured by outgrowth of the facial prominences and proliferation. Hypoplasia of pharyngeal arch 1 was found in SHH-/- embryos supporting that outgrowth is driven by proliferation and is reduced when proliferation is decreased.
- KER 2726-Decrease, outgrowth leads to OFC-[Adjacent], [Moderate], [Low]- OFCs caused by disruption to SHH are believed to be due to a reduction in epithelial induced proliferation and the subsequent decrease in tissue outgrowth and the failure of the facial processes to meet and fuse (Lipinski, Song et al. 2010, Heyne, Melberg et al. 2015). Mice with disrupted SHH signaling are found to have palatal shelves that are spaced apart supporting that the cleft results from an EMi dependent, but epithelial-mesenchyme transition (Emt) independent manner.
- KER 2792-Apoptosis leads to Decrease, Outgrowth-[Adjacent], [Low], [Low]- SHH signaling is known to be associated with cell survival and there is a high biological plausibility that increasing apoptosis would cause a decrease in outgrowth. Supporting evidence is offered with increases in apoptosis in the mandibular arch seen in SHH signaling disrupted mice that exhibit decreased outgrowth.
- KER 2882-Decrease, GLI1/2 target gene expression leads to Apoptosis-[Adjacent], [Low], [Low]- To date few studies have examined the relationship of GLI1/2 target gene expression. There is a high biological plausibility that SHH plays a role in cell survival and death through GLI1/2 target gene expression. Decreased GLI1/2 target gene expression is seen in RA exposed dams alongside increased apoptosis on the cranial neural crest cells (CNCC).
Biological Plausibility Biological plausibility refers to the structural and/or functional relationship that exists between the key events based on our understanding of normal biology. SHH signaling is largely conserved in mammals and is required for normal facial development and plays a critical role in the growth of the facial processes that form the upper palate and lip (Bush and Jiang 2012, Kurosaka 2015).
Concordance of dose-response relationships
There are a limited number of studies in which multiple key events were assessed in the same study following exposure to known SMO antagonists. These studies form the basis of the dose-response concordance of this AOP. A summary of the dose-concordance can be found in table 1. Many studies were found to use a single exposure.
Temporal concordance
Temporal concordance refers to the degree to which the data supports the hypothesized sequence of Molecular Initiating Event (MIE) leading to the Adverse Outcome (AO) through a series of Key Events (KEs). The SHH pathway is a well-known developmental pathway that plays a role in embryogenesis including the development of the face. The SHH pathway is sensitive to chemical disruption at multiple molecular targets along the signaling cascade including antagonism of the SMO receptor, with exposure during critical windows in development leading to OFCs (Lipinski and Bushman 2010, Heyne, Melberg et al. 2015). Chemical modulators of the SHH pathway have been identified including the natural alkaloid cyclopamine, both natural and synthetic pharmaceuticals, and a widely used pesticide synergist (PBO) with established human exposures (Lipinski, Dengler et al. 2007, Lipinski, Song et al. 2010, Wang, Lu et al. 2012, Everson, Sun et al. 2019, Rivera-González, Beames et al. 2021). Canonical SHH signaling through PTCH-SMO-GLI is well understood and our AOP remains consistent with the pathway. SHH signaling is required for normal facial development and plays a critical role in the growth of the facial processes that form the upper palate and lip (Bush and Jiang 2012, Kurosaka 2015). The epithelial derived SHH drives orofacial development through an induced gradient in the underlying mesenchyme (Lan and Jiang 2009, Kurosaka 2015). This gradient of SHH induces cellular proliferation and outgrowth of the mesenchyme (Lan and Jiang 2009). The hypothesized sequence of events is supported by the existing data and follow the field’s current understanding of the canonical SHH signaling pathway.
Consistency
The AO is not specific to this AOP. Many of the events is this AOP will overlap with AOPs linking disruption of SHH to OFC and some are expected to overlap with AOPs linking other developmental signaling pathways to OFCs.
Uncertainties, inconsistencies, and data gaps
This AOP would be strengthened by studies examining the dose-response and time-course relationships for these KERs. The main data gaps for this AOP exist in the lack of studies that have examined the relationship in the context of dose response or time course.
Data gaps:
- Dose response and time course studies relating a decrease GLI translocation leads to decrease GLI target gene expression
- Dose response and time course studies relating a Decrease, GLI1/2 target gene expression leads to Decrease, SHH second messenger production
- Dose response and time course studies relating a Decrease, SHH second messenger production leads to Decrease, Cell proliferation
- Dose response and time course studies relating a Decrease, Cell proliferation leads to Decrease, outgrowth
- Dose response and time course studies relating a Decrease, outgrowth leads to OFC
- Dose response and time course studies relating Apoptosis leads to Decrease, Outgrowth
- Dose response and time course studies relating a Decrease, GLI1/2 target gene expression leads to Apoptosis
Inconsistencies:
Uncertainties:
- The relationships and feedback/feedforward loops that exist between SHH and its’ secondary messengers primarily FGF10 and BMP4 are not well understood. More investigation into these relationships is warranted.
- The regulation of proliferation by SHH has been shown but questions to the exact mechanism of regulation remain. Evidence exists that there is likely an intermediate between SHH and regulation of CCND 1 and CCND 2. Some evidence exists that the intermediate could be a member(s) of the FGF family. The relationship between a decrease is SHH secondary messenger production and a decrease in cellular proliferation is plausible and data is shown that supports a decrease in CCND 1 and 2 in correlation with the FGF and SHH pathways. Further studies are needed to further out understanding of the regulation of proliferation by SHH.
- The exact mechanism through which SHH promotes cell survival is not well understood. Further studies are needed to illuminate the mechanism that links SHH signaling with cell survival.
- The relationship between GLI1/2 target gene expression and increased apoptosis has a high biological plausibility although there is currently lack of studies that address this relationship.

Known modulating factors:
Modulating Factor (MF) | Influence or Outcome | KER(s) involved
| |

Quantitative considerations:
Assessment of quantitative understanding of the AOP:
The quantitative understanding for this AOP is low. Most of the data found through the literature search was obtained from doses at a single dose and was not conducted with dose-response or time-course in mind. This AOP would benefit from the generation of additional data that addresses these relationships in a dose response and time course methodology to allow for an increased quantitative understanding of the linkage.

Potential applications:
Considerations for potential applications of the AOP
The intended use of this AOP from a regulatory standpoint is to improve predictive potential of developmental hazards as they relate to the SHH pathway and OFCs. It is hoped that this AOP can be applied to data from in silico and in vitro high-throughput screening assays (HTS) to guide selection of agents for further investigation in more representative models of orofacial development. Disruption of the Sonic Hedgehog pathway has broader outcomes than just OFCs and SHH is known to play a role in many aspects of embryonic development including patterning of many systems and limb and digit development. This AOP can be used as part of an integrated assessment of toxicity and can help to guide risk assessment for potential exposures during development.
There is a need for development of New Approach Methodologies (NAMs) to increase understanding of the relationships that exist within this AOP to provide facilitate screenings abilities. Humans are exposed to upwards of 80,000 industrial chemicals and natural products, the majority of which have not undergone any type of toxicity testing either alone or in mixtures. Even highly regulated drugs are typically not tested for safety in pregnant women for obvious reasons despite the medical need in this population (Wise 2022). To help address this, we have engineered an in vitro microphysiological model (MPM) model of orofacial development to facilitate the study of both normal and abnormal orofacial development including disruption of SHH (Johnson, Vitek et al. 2021, Reynolds, Vitek et al. 2022). Traditional high throughput screening (HTS) assays are optimized for one pathway: one readout. This oversimplifies toxicant metabolism, intercellular pathway interactions, and ultimately makes the assay not representative of real-life exposures. Problems with HTS in drug discovery have been identified including missing intercellular interactions, co-exposures, and off target safety (Macarron, Banks et al. 2011). We can learn from these identified problems and engineer in vitro systems to more accurately recapitulate the biology to give a more thorough assessment of chemical and drug exposure.

References:
(2011). "Prevalence at birth of cleft lip with or without cleft palate: data from the International Perinatal Database of Typical Oral Clefts (IPDTOC)." Cleft Palate Craniofac J 48(1): 66-81.
Bush, J. O. and R. Jiang (2012). "Palatogenesis: morphogenetic and molecular mechanisms of secondary palate development." Development 139(2): 231-243.
Chen, J. K., J. Taipale, M. K. Cooper and P. A. Beachy (2002). "Inhibition of Hedgehog signaling by direct binding of cyclopamine to Smoothened." Genes Dev 16(21): 2743-2748.
Corbit, K. C., P. Aanstad, V. Singla, A. R. Norman, D. Y. R. Stainier and J. F. Reiter (2005). "Vertebrate Smoothened functions at the primary cilium." Nature 437(7061): 1018-1021.
Everson, J. L., M. R. Sun, D. M. Fink, G. W. Heyne, C. G. Melberg, K. F. Nelson, P. Doroodchi, L. J. Colopy, C. M. Ulschmid, A. A. Martin, M. T. McLaughlin and R. J. Lipinski (2019). "Developmental Toxicity Assessment of Piperonyl Butoxide Exposure Targeting Sonic Hedgehog Signaling and Forebrain and Face Morphogenesis in the Mouse: An in Vitro and in Vivo Study." Environ Health Perspect 127(10): 107006.
Goetz, S. C., P. J. Ocbina and K. V. Anderson (2009). "The primary cilium as a Hedgehog signal transduction machine." Methods Cell Biol 94: 199-222.
Heyne, G. W., C. G. Melberg, P. Doroodchi, K. F. Parins, H. W. Kietzman, J. L. Everson, L. J. Ansen-Wilson and R. J. Lipinski (2015). "Definition of critical periods for Hedgehog pathway antagonist-induced holoprosencephaly, cleft lip, and cleft palate." PLoS One 10(3): e0120517.
Incardona, J. P., W. Gaffield, R. P. Kapur and H. Roelink (1998). "The teratogenic Veratrum alkaloid cyclopamine inhibits sonic hedgehog signal transduction." Development 125(18): 3553-3562.
Jeong, J. and A. P. McMahon (2002). "Cholesterol modification of Hedgehog family proteins." The Journal of Clinical Investigation 110(5): 591-596.
Johnson, B. P., R. A. Vitek, M. M. Morgan, D. M. Fink, T. G. Beames, P. G. Geiger, D. J. Beebe and R. J. Lipinski (2021). "A Microphysiological Approach to Evaluate Effectors of Intercellular Hedgehog Signaling in Development." Front Cell Dev Biol 9: 621442.
Kim, J., E. Y. Hsia, A. Brigui, A. Plessis, P. A. Beachy and X. Zheng (2015). "The role of ciliary trafficking in Hedgehog receptor signaling." Sci Signal 8(379): ra55.
Kurosaka, H. (2015). "The Roles of Hedgehog Signaling in Upper Lip Formation." Biomed Res Int 2015: 901041.
Lan, Y. and R. Jiang (2009). "Sonic hedgehog signaling regulates reciprocal epithelial-mesenchymal interactions controlling palatal outgrowth." Development 136(8): 1387-1396.
Lauth, M., A. Bergström, T. Shimokawa and R. Toftgård (2007). "Inhibition of GLI-mediated transcription and tumor cell growth by small-molecule antagonists." Proc Natl Acad Sci U S A 104(20): 8455-8460.
Lidral, A. C., L. M. Moreno and S. A. Bullard (2008). "Genetic Factors and Orofacial Clefting." Semin Orthod 14(2): 103-114.
Lipinski, R. J. and W. Bushman (2010). "Identification of Hedgehog signaling inhibitors with relevant human exposure by small molecule screening." Toxicol In Vitro 24(5): 1404-1409.
Lipinski, R. J., E. Dengler, M. Kiehn, R. E. Peterson and W. Bushman (2007). "Identification and characterization of several dietary alkaloids as weak inhibitors of hedgehog signaling." Toxicol Sci 100(2): 456-463.
Lipinski, R. J., C. Song, K. K. Sulik, J. L. Everson, J. J. Gipp, D. Yan, W. Bushman and I. J. Rowland (2010). "Cleft lip and palate results from Hedgehog signaling antagonism in the mouse: Phenotypic characterization and clinical implications." Birth Defects Res A Clin Mol Teratol 88(4): 232-240.
Lipinski, R. J., C. Song, K. K. Sulik, J. L. Everson, J. J. Gipp, D. Yan, W. Bushman and I. J. Rowland (2010). "Cleft lip and palate results from Hedgehog signaling antagonism in the mouse: Phenotypic characterization and clinical implications." Birth defects research. Part A, Clinical and molecular teratology 88(4): 232-240.
Macarron, R., M. N. Banks, D. Bojanic, D. J. Burns, D. A. Cirovic, T. Garyantes, D. V. Green, R. P. Hertzberg, W. P. Janzen, J. W. Paslay, U. Schopfer and G. S. Sittampalam (2011). Impact of high-throughput screening in biomedical research. Nat Rev Drug Discov. England. 10: 188-195.
Milenkovic, L., M. P. Scott and R. Rohatgi (2009). "Lateral transport of Smoothened from the plasma membrane to the membrane of the cilium." J Cell Biol 187(3): 365-374.
Milenkovic, L., L. E. Weiss, J. Yoon, T. L. Roth, Y. S. Su, S. J. Sahl, M. P. Scott and W. E. Moerner (2015). "Single-molecule imaging of Hedgehog pathway protein Smoothened in primary cilia reveals binding events regulated by Patched1." Proc Natl Acad Sci U S A 112(27): 8320-8325.
Omnell, M. L., F. R. Sim, R. F. Keeler, L. C. Harne and K. S. Brown (1990). "Expression of Veratrum alkaloid teratogenicity in the mouse." Teratology 42(2): 105-119.
Petrova, E., J. Rios-Esteves, O. Ouerfelli, J. F. Glickman and M. D. Resh (2013). "Inhibitors of Hedgehog acyltransferase block Sonic Hedgehog signaling." Nat Chem Biol 9(4): 247-249.
Reynolds, J. I., R. A. Vitek, P. G. Geiger and B. P. Johnson (2022). Engineering Epithelial–Mesenchymal Microtissues to Study Cell–Cell Interactions in Development. Craniofacial Development: Methods and Protocols. S. Dworkin. New York, NY, Springer US: 201-213.
Rivera-González, K. S., T. G. Beames and R. J. Lipinski (2021). "Examining the developmental toxicity of piperonyl butoxide as a Sonic hedgehog pathway inhibitor." Chemosphere 264: N.PAG-N.PAG.
Rohatgi, R., L. Milenkovic, R. B. Corcoran and M. P. Scott (2009). "Hedgehog signal transduction by Smoothened: pharmacologic evidence for a 2-step activation process." Proc Natl Acad Sci U S A 106(9): 3196-3201.
Rohatgi, R., L. Milenkovic and M. P. Scott (2007). "Patched1 regulates hedgehog signaling at the primary cilium." Science 317(5836): 372-376.
Rohatgi, R. and W. J. Snell (2010). "The ciliary membrane." Curr Opin Cell Biol 22(4): 541-546.
Wang, J., J. Lu, R. A. Mook, Jr., M. Zhang, S. Zhao, L. S. Barak, J. H. Freedman, H. K. Lyerly and W. Chen (2012). "The insecticide synergist piperonyl butoxide inhibits hedgehog signaling: assessing chemical risks." Toxicol Sci 128(2): 517-523.
Wang, Y., A. C. Arvanites, L. Davidow, J. Blanchard, K. Lam, J. W. Yoo, S. Coy, L. L. Rubin and A. P. McMahon (2012). "Selective identification of hedgehog pathway antagonists by direct analysis of smoothened ciliary translocation." ACS Chem Biol 7(6): 1040-1048.
Wise, J. (2022). "Pregnant women should be included in clinical trials to improve outcomes, says commission." Bmj 377: o1193.